Galactose metabolism in Thermotoga maritima MSB8
Subsystem of Published model T_Maritima, a genome-scale metabolic model of Thermotoga maritima MSB8. It holds 6 reactions and 6 genes.
The model file names no subsystems; reactions are grouped by the subsystem or pathway that their identifiers have in BiGG, VMH, KEGG or MetaCyc, so a group may be only a fragment of its pathway.

- beta D-Galactose -> D-Galactose in the cytoplasm. aldose 1-epimerase (galactose) (EC 5.1.3.3), encoded by TM_0282.
- ATP + D-Galactose -> ADP + alpha-D-Galactose 1-phosphate + H+ in the cytoplasm. galactokinase, encoded by TM_1190.
- alpha-D-Galactose 1-phosphate + H+ + UTP <-> Diphosphate + UDPgalactose in the cytoplasm. galactose-1-phosphate uridylyltransferase (EC 2.7.7.10, 2.7.7.64), encoded by TM_1191 or TM_0896 or TM_1191 or TM_0896.
- D-Glucose 1-phosphate + H+ + UTP <-> Diphosphate + UDPglucose in the cytoplasm. UTP-glucose-1-phosphate uridylyltransferase, encoded by TM_0862.
- H2O + tryptophanyl-beta-D-glucuronide -> D-Glucuronate + H+ + L-Tryptophan in the cytoplasm. beta-glucuronidase (tryptophanyl), encoded by TM_1062.
- L-Tryptophan + UDP-D-glucuronate <-> tryptophanyl-beta-D-glucuronide + UDP in the cytoplasm. glucuronosyltransferase (tryptophanyl), no gene assigned.

Genes: TM_1190, TM_0282, TM_1191, TM_0896, TM_0862, TM_1062